MNXR151987: reaction in the MetaNetX namespace

Reaction: an oxidized c-type cytochrome + e(-) = a reduced c-type cytochrome
Not balanced or not checked.
Compounds:
- an oxidized c-type cytochrome (MNXM230; metacycM:Cytochromes-C-Oxidized), C34H32FeN4O4S2*2, charge -1, SMILES [*]SC(C)C1=C(C)C2=CC3=C(C(C)S[*])C(C)=C4C=C5C(C)=C(CCC(=O)[O-])C6=[N+]5[Fe-]5(N7C(=CC1=[N+]25)C(C)=C(CCC(=O)[O-])C7=C6)N43
- e(-) (MNXM861; chebi:10545)
- a reduced c-type cytochrome (MNXM731959; metacycM:Cytochromes-C-Reduced), C34H32FeN4O4S2*2, charge -2, SMILES [*]SC(C)C1=C(C)C2=CC3=C(C(C)S[*])C(C)=C4C=C5C(C)=C(CCC(=O)[O-])C6=[N+]5[Fe-2]5(N7C(=CC1=[N+]25)C(C)=C(CCC(=O)[O-])C7=C6)N43

The same reaction in each source database:
- MetaCyc RXN-15987: an oxidized c-type cytochrome + E- => a reduced c-type cytochrome
